Type: protein
Organism: Homo sapiens

Targets:
[this protein] up-regulates Nucleotide-excision_repair (phenotype) (indirect). PMID 24086043
[this protein] up-regulates ATRIP by binding. PMID 20068082
[this protein] up-regulates MRE11 by binding. PMID 19586055
[this protein] up-regulates NBN by binding. PMID 19586055

Regulator: RPA2
Identifier: P15927
Protein name: Replication protein A 32 kDa subunit